Pathway figure: Partial phenylpropanoid biosynthetic pathway
Paper: Genetically engineering Synechocystis sp. Pasteur Culture Collection 6803 for the sustainable production of the plant secondary metabolite p-coumaric acid. Yong Xue, et al. Proc Natl Acad Sci U S A. 2014 Jul 1;111(26):9449-9454. PMC4084433, F1

Caption: Partial phenylpropanoid biosynthetic pathway. Tyrosine is the starting compound for phenylpropanoid biosynthesis. p-Coumaric acid, an intermediate of other phenylpropanoids, is formed by TAL. p-Coumaric acid is further converted into 4-coumarcyl-CoA in the presence of 4CL. Three malonyl-CoA molecules are added to 4-coumaroyl-CoA by an STS enzyme to form trans-resveratrol. C4H, cinnamate-4-hydroxylase; PAL, phenylalanine ammonia lyase.
